Complex: Ubiquitin E3 ligase (CCDC22, COMMD8, CUL3)
Species: Homo sapiens
Database: CORUM
Description: It is demonstrated that all COMMD proteins bind to CCDC22. COMMD1 binds preferentially to Cul2, whereas COMMD8 binds better to Cul1 and Cul3. These data suggested that despite the ability of COMMDs, CCDC22, and Cullin to form a triple complex, none of them seems to play a scaffold role. The high level of CCDC22 expression observed in the immune system, particularly in myeloid and T cells, suggests an important immunological role, in keeping with the NFkappaB regulatory function. The involvement of CCDC22 and COMMD8 in the ubiquitination of IkappaB represents a novel aspect in the regulation of this critical pathway that might be amenable to therapeutic manipulation.
Functions: protein ubiquitination; cullin-RING ubiquitin ligase complex
Disease: CCDC22 is a factor recently implicated in X-linked intellectual disability (XLID).
Cell line: HEK 293 cells
Purification: coimmunoprecipitation
Reference: PMID 23563313

Subunits (3):
- CCDC22 (CCC complex scaffolding subunit CCDC22): Coiled-coil domain-containing protein 22
- COMMD8 (COMM domain containing 8): COMM domain-containing protein 8
- CUL3 (cullin 3): Cullin-3
